Mb (MGI:MGI:96922)
GO-CAM causal activity model. Organism: Mus musculus.

Annotated activities:
- Mb acts causally upstream of or within brown fat cell differentiation (results in acquisition of features of adipocyte) [direct assay: PMID 18492766]
- Mb acts causally upstream of or within heart development (results in development of heart) [mutant phenotype: PMID 11304494]
- Mb acts causally upstream of or within enucleate erythrocyte differentiation [mutant phenotype: PMID 14656764]
- Mb acts causally upstream of or within response to hypoxia [mutant phenotype: PMID 14656764]